# plc-4, Protein PLC-4 (Caenorhabditis elegans)

Lipid-related gene in the LIPID MAPS Proteome Database (LMP007986). Gene ID 177525. UniProt Q21754.

Synonyms: CELE_R05G6.8
Catalytic Activity: 1-phosphatidyl-1D-myo-inositol 4,5- bisphosphate + H(2)O = 1D-myo-inositol 1,4,5-trisphosphate + diacylglycerol.
Similarity: Contains 1 C2 domain.
Similarity: Contains 1 PH domain.
Similarity: Contains 1 PI-PLC X-box domain.
Similarity: Contains 1 PI-PLC Y-box domain.
Similarity: Contains 2 EF-hand domains.
Similarity: Contains C2 domain.
Similarity: Contains Cdomain.
Similarity: Contains PH domain.
Similarity: Contains PI-PLC X-box domain.
Similarity: Contains PI-PLC Y-box domain.
GO function: calcium ion binding (IEA); phosphatidylinositol phospholipase C activity (IEA); signal transducer activity (IEA)
GO process: intracellular signal transduction (IEA); lipid catabolic process (IEA)
Domains: C2 domain; EF-Hand 1, calcium-binding site; EF-hand domain; EF-hand domain pair; PLC-like phosphodiesterase, TIM beta/alpha-barrel domain; Phosphoinositide phospholipase C family; Phospholipase C, phosphatidylinositol-specific , X domain; Phospholipase C, phosphatidylinositol-specific, Y domain; Phospholipase C, phosphoinositol-specific, EF-hand-like; Pleckstrin homology domain; Pleckstrin homology-like domain